Reaction: 70 Gibberellin A9 (MNXM1364193) + 89 2-oxoglutarate (MNXM1368744) + 70 O2 (MNXM735438) = 75 Gibberellin A51 (MNXM1364246) + 70 CO2 (MNXM13) + 70 succinate (MNXM25)
Not balanced or not checked.
Compounds:
- Gibberellin A9 (MNXM1364193; keggC:C11863), C19H24O4, charge 0, SMILES C=C1C[C@]23C[C@H]1CC[C@H]2[C@@]12CCC[C@](C)(C(=O)O1)[C@H]2[C@@H]3C(=O)O
- 2-oxoglutarate (MNXM1368744; chebi:16810), C5H4O5, charge -2, SMILES O=C([O-])CCC(=O)C(=O)[O-]
- O2 (MNXM735438; chebi:15379), O2, charge 0, SMILES O=O
- Gibberellin A51 (MNXM1364246; keggC:C11865), C19H24O5, charge 0, SMILES C=C1C[C@]23C[C@H]1CC[C@H]2[C@@]12C[C@H](O)C[C@](C)(C(=O)O1)[C@H]2[C@@H]3C(=O)O
- CO2 (MNXM13; chebi:16526), CO2, charge 0, SMILES O=C=O
- succinate (MNXM25; chebi:30031), C4H4O4, charge -2, SMILES O=C([O-])CCC(=O)[O-]

The same reaction in each source database:
- ModelSEED: 70 O2 + 89 2-Oxoglutarate + 70 Gibberellin A9 = 70 CO2 + 70 Succinate + 75 Gibberellin A51

Names: R__gibberellin_1__2_oxoglutarate_oxygen_oxidoreductase__2beta_hydroxylating_; R_R06337_c; R_gibberellin_1__2_oxoglutarate_oxygen_oxidoreductase__2beta_hydroxylating_

Source identifiers: ModelSEED rxn31506
MetaNetX MNXR179849
